Extended synaptotagmin-1 (gene ESYT1, UniProt Q9BSJ8, HMDBP07671, locus 12q13.2); also called E-Syt1, Membrane-bound C2 domain-containing protein

Organism: Homo sapiens
Location: Membrane; Multi-pass membrane protein
Specific function: May play a role as calcium-regulated intrinsic membrane protein
Domains: C2 (PF00168)

Associated metabolites:
Calcium

References:
PMID 14702039, PMID 15489334, PMID 15592455, PMID 19608861, PMID 18669648, PMID 19690332, PMID 17924679, PMID 19413330, PMID 18083107, PMID 17974005, PMID 19534553, PMID 9872452, PMID 17360437